Protein: DMTN (dematin actin binding protein)
Species: Homo sapiens
Database: PhosphoSitePlus regulatory sites
Protein type: Actin-binding; Motility/polarity/chemotaxis; Tumor suppressor
UniProt: Q08495

Modified sites with a known effect (3):
- S92 phosphorylation: SLSPKSTsPPPSPEV | domain AbLIM_anchor | function: protein conformation | note: facilitating actin bundling activity | PMID 19030997
- S381 phosphorylation: NELKKKAsLF_____ | domain VHP | function: protein conformation | process: cytoskeletal reorganization | note: Phosphorylation of S381 eliminates the F-actin bundling activity, induced a compact quartenary structure, and caused the headpiece to associate with the core domain. | PMID 23355471
- S403 phosphorylation: NELKKKAsLF_____ | domain VHP | function: protein conformation | note: controls the actin bundling activity of dematin | PMID 16472756
